# Transferred to 1.7.1.6
EC 1.6.6.7
Class: Oxidoreductases > Acting on NADH or NADPH > With a nitrogenous group as acceptor

Comment
  Transferred entry: azobenzene reductase. Now EC 1.7.1.6, azobenzene reductase

History
  EC 1.6.6.7 created 1961, deleted 2002
